Caption: Nutritional regulation of the cell size and cell differentiation by the TORC1-Greatwall-Ensa-PP2A/B55 pathway in fission yeast. In nitrogen-rich medium, the TORC1 complex is highly active. In this condition, the Ppk18/Cek1-Igo1 switch is inhibited by the fission yeast S6 kinase homologue Sck2. Therefore, the activity of the PP2A/B55 complex is high and counteracts the phosphorylation of the mitotic substrates carried out by the Cdk1/CyclinB, so mitosis is delayed, and cells divide with a large size. High PP2A/B55 phosphatase also inhibits the phosphorylation of Gad8 and the sexual differentiation response. When cells are shifted to a nitrogen-poor medium, TORC1 complex activity drops, and the Ppk18/Cek1-Igo1 module is activated and inhibits PP2A/B55. Low activity of PP2A/B55 allows entry into mitosis with reduced levels of Cdk1-Cyclin B activity, and with a smaller cell size. The phosphatase also no longer inhibits Gad8 phosphorylation; as a result, the sexual differentiation response is induced.
Paper: Greatwall-Endosulfine: A Molecular Switch that Regulates PP2A/B55 Protein Phosphatase Activity in Dividing and Quiescent Cells. Natalia García-Blanco, et al. Int J Mol Sci. 2019 Dec;20(24):6228. PMC6941129, F5
Pathway figure: Nutritional regulation of the cell size and cell differentiation by the TORC1-Greatwall-Ensa-PP2A/B55 pathway in fission yeast
